Type: synthetic organic

Targets:
1. S1P1 receptor [S1PR1] (antagonist; pIC50 7.6; human; PMID 17113298)
2. S1P1 receptor [S1PR1] (antagonist; pKi 8.5; human; PMID 17113298)
3. S1P3 receptor [S1PR3] (antagonist; pKi 6.5; human; PMID 17113298)
4. S1P5 receptor [S1PR5] (agonist, partial agonist, selective; pEC50 7.5; human; PMID 17113298)

Ligand: VPC44116